Automatic matches of the figure's words to Homo sapiens gene names (unchecked): LRP1, EGF, FURIN, LDLR

Caption: Schematic diagram of domain structure for LRP1 and LDLR. The large extracellular domain of LRP1 has four ligand binding domains (I–IV) with 2, 8, 10, and 11 cysteine-rich complement-type repeats, respectively, while that of LDLR has one ligand binding domain with seven such repeats. The extracellular domain of LRP1 is cleaved by furin, and attached with the C-terminal domain via a noncovalent association. Cysteine-rich EGF repeat and YWTD β-propeller domain in the extracellular portion facilitate dissociation of ligands within the endocytic pathway under acidic conditions. In the cytoplasmic tail, in addition to the two NPXY motifs, LRP1 has an YXXL motif adjacent to the second NPXY motif, enabling rapid endocytosis.
Paper: Role of LRP1 in the pathogenesis of Alzheimer’s disease: evidence from clinical and preclinical studies. Mitsuru Shinohara, et al. J Lipid Res. 2017 Jul;58(7):1267-1281. PMC5496044, Fig. 1
Pathway figure: Schematic diagram of domain structure for LRP1 and LDLR
